Reaction: H+ + NADPH + O2 + syn-[3'-D]Columbianetin <-> Unknown + NADP+ + Isopropyloxy-hydroxylated syn-[3'-D]columbianetin (SABIO-RK)

Pastinaca sativa: angelicin synthase (EC 1.14.14.148), CYP71AJ4 (C0SJS3). Source: Isolation and functional characterization of CYP71AJ4 encoding for the first P450 monooxygenase of angular furanocoumarin biosynthesis (PMID 19098286).
  - syn-[3'-D]Columbianetin + NADPH + O2 + H+ => Unknown + Isopropyloxy-hydroxylated syn-[3'-D]columbianetin + NADP+; tissue leaf